Reaction: L-threonine (MNXM142) = 2-oxobutanoate (MNXM159) + NH4(+) (MNXM729302)
Mass and charge balanced.
Compounds:
- L-threonine (MNXM142; chebi:57926), C4H9NO3, charge 0, SMILES C[C@@H](O)[C@H]([NH3+])C(=O)[O-]
- 2-oxobutanoate (MNXM159; chebi:16763), C4H5O3, charge -1, SMILES CCC(=O)C(=O)[O-]
- NH4(+) (MNXM729302; chebi:28938), H4N, charge 1, SMILES [H][N+]([H])([H])[H]

The same reaction in each source database:
- BiGG: 2-Oxobutanoate + Ammonium = L-Threonine
- BiGG: 2-Oxobutanoate + H+ + Ammonia = L-Threonine
- KEGG: L-Threonine <=> 2-Oxobutanoate + Ammonia
- MetaCyc: L-threonine => 2-oxobutanoate + ammonium
- Rhea: L-threonine = 2-oxobutanoate + NH4(+)
- SABIO-RK: L-Threonine = NH3 + 2-Oxobutyrate
- ModelSEED: L-Threonine = NH3 + 2-Oxobutyrate
- VMH: L-threonine => Ammonium + 2-Oxobutanoate

Names: Threonine ammonia-lyase; L-threonine deaminase; L threonine deaminase mitochondrial; L-threonine ammonia-lyase (2-oxobutanoate-forming); L-serine dehydratase; L-threonine ammonia-lyase; L-threonine deaminse reversible; L-threonine dehydratase; L-threonine hydro-lyase (deaminating); L-threoninedeaminase; R00996; Serine deaminase; Threonine deaminase; Threonine dehydratase; serine deaminase; threonine ammonia-lyase; threonine deaminase; threonine dehydrase; threonine dehydratase; THREDEHYD-RXN.d; THRD_L; Threonine dehydratase, mitochondrial; ILV1; L-threonine deaminase, mitochondrial; THRD_Lm; R_TAL; L-serine ammonia-lyase
EC numbers: 4.3.1.17 (L-serine ammonia-lyase); 4.3.1.19 (threonine ammonia-lyase)
Source identifiers: BiGG TAL, BiGG THRD_L, BiGG THRD_L_1, BiGG THRD_Lm, KEGG R00996, MetaCyc THREDEHYD-RXN, Rhea 22108, SABIO-RK 1290, ModelSEED rxn00737, ModelSEED rxn29011, ModelSEED rxn30064, ModelSEED rxn30143, ModelSEED rxn30440, ModelSEED rxn35533, VMH THRD_L
MetaNetX MNXR104714
